Organism: Escherichia coli (strain ATCC 8739 / DSM 1576 / NBRC 3972 / NCIMB 8545 / WDCM 00012 / Crooks)

Sub-pathway: L-asparagine from L-aspartate (ammonia route)
Step 1 of 1: Aspartate--ammonia ligase, gene asnA (EcolC_4250), UniProt B1IWZ4, EC 6.3.1.1
  L-aspartate + NH4(+) + ATP = L-asparagine + AMP + diphosphate + H(+) [RHEA:11372]
  Location: Cytoplasm
  Evidence for the pathway: by sequence model

Pathway: L-asparagine biosynthesis (amino-acid biosynthesis) in Escherichia coli (strain ATCC 8739 / DSM 1576 / NBRC 3972 / NCIMB 8545 / WDCM 00012 / Crooks).
